MNXR203722: reaction in the MetaNetX namespace

Reaction: N(alpha)-formyl-L-methionyl-L-serine + H2O = N(alpha)-formyl-L-methionine + L-serine
Mass and charge balanced.
Compounds:
- N(alpha)-formyl-L-methionyl-L-serine (MNXM1412594; chebi:233103), C9H15N2O5S, charge -1, SMILES CSCC[C@H](NC=O)C(=O)N[C@@H](CO)C(=O)[O-]
- H2O (WATER; mnx:WATER), H2O, charge 0, SMILES [H]O[H]
- N(alpha)-formyl-L-methionine (MNXM734252; chebi:57809), C6H10NO3S, charge -1, SMILES CSCC[C@H](NC=O)C(=O)[O-]
- L-serine (MNXM737787; chebi:33384), C3H7NO3, charge 0, SMILES [NH3+][C@@H](CO)C(=O)[O-]

The same reaction in each source database:
- Rhea 83499: N(alpha)-formyl-L-methionyl-L-serine + H2O = N(alpha)-formyl-L-methionine + L-serine
